ARID1A Downregulation Predicts High PD-L1 Expression and Worse Clinical Outcome in Patients With Gallbladder Cancer
ARID1A Downregulation Predicts High PD-L1 Expression and Worse Clinical Outcome in Patients With Gallbladder Cancer. Lingxi Nan, et al. Front Oncol. 2022;12:787897. PMC8858979, F5

Sketch map depicting the role of AT-rich interactive domain 1A (ARID1A) in patients with gallbladder cancer (GBC). We propose that in ARID1A-activated GBC, the relatively low expression of PD-L1 allows tumor-infiltrating lymphocytes (TILs) to function normally and perform immune surveillance. In ARID1A-inactivated GBC, the upregulation of PD-L1 in tumor cells might lead to immune evasion in the tumor microenvironment via the PD1/PD-L1 pathway.

Text mining of the figure suggests these Homo sapiens genes: ARID1A, TNF, CD274, CD8A, CD8B, PDCD1, RPL17, SNCA, SPATA2
